Pathway: biotin biosynthesis
Organism: Afipia carboxidovorans (strain ATCC 49405 / DSM 1227 / KCTC 32145 / OM5) (Oligotropha carboxidovorans)

Class: Cofactor biosynthesis

Sub-pathway: biotin from 7,8-diaminononanoate
Step 1 of 2: ATP-dependent dethiobiotin synthetase BioD, gene bioD (OCAR_6727), UniProt B6JGN8, EC 6.3.3.3
  (7R,8S)-7,8-diammoniononanoate + CO2 + ATP = (4R,5S)-dethiobiotin + ADP + phosphate + 3 H(+) [RHEA:15805]
  Cofactors: Mg(2+)
  Location: Cytoplasm
  Evidence for the pathway: by sequence model
Step 2 of 2: Biotin synthase, gene bioB (OCAR_4707), UniProt B6JDD7, EC 2.8.1.6
  (4R,5S)-dethiobiotin + (sulfur carrier)-SH + 2 reduced [2Fe-2S]-[ferredoxin] + 2 S-adenosyl-L-methionine = (sulfur carrier)-H + biotin + 2 5'-deoxyadenosine + 2 L-methionine + 2 oxidized [2Fe-2S]-[ferredoxin] [RHEA:22060]
  Cofactors: [4Fe-4S] cluster, [2Fe-2S] cluster
  Function: Catalyzes the conversion of dethiobiotin (DTB) to biotin by the insertion of a sulfur atom into dethiobiotin via a radical-based mechanism.
  Evidence for the pathway: by sequence model
